Pathway figure: The scheme summarizes the stretch-induced pathway that allows ROS scavenging in response to mechanical stimuli
Paper: An autoregulatory loop reverts the mechanosensitive Sirt1 induction by EGR1 in skeletal muscle cells. Patricia S. Pardo, et al. Aging (Albany NY). 2012 Jul;4(7):456-461. PMC3433932, F3
Text mining of the figure suggests these Homo sapiens genes: EGR1, SIRT1, SOD2

Caption: The scheme summarizes the stretch-induced pathway that allows ROS scavenging in response to mechanical stimuli. As previously described, stretch–dependent transcriptional activation of Sirt1 by EGR1 activates the Sod2 gene by stimulating FOXO binding to the Sod2 promoter leading to lowering ROS content to its basal levels []. The interaction between EGR1 and SIRT1 prevents EGR1 binding to the Sirt1 promoter triggering an autoregularoty loop that turns down SIRT1 expression from the stretch-induced to basal levels.
